# AT3G42850, Mevalonate/galactokinase family protein (Arabidopsis thaliana)

Lipid-related gene in the LIPID MAPS Proteome Database (LMP009871). Gene ID 823331. UniProt Q9M1M0.

GO function: ATP binding (IEA); kinase activity (IEA); phosphotransferase activity, alcohol group as acceptor (IEA)
GO component: cytoplasm (IEA)